Organism: Methanoregula boonei (strain DSM 21154 / JCM 14090 / 6A8)

Sub-pathway: GMP from XMP (L-Gln route)
Step 1 of 1: GMP synthase [glutamine-hydrolyzing] subunit A, gene guaAA (Mboo_0704), UniProt A7I661, EC 6.3.5.2
  XMP + L-glutamine + ATP + H2O = GMP + L-glutamate + AMP + diphosphate + 2 H(+) [RHEA:11680]
  Evidence for the pathway: by sequence model
Step 1 of 1: GMP synthase [glutamine-hydrolyzing] subunit B, gene guaAB (Mboo_2139), UniProt A7IA92, EC 6.3.5.2
  XMP + L-glutamine + ATP + H2O = GMP + L-glutamate + AMP + diphosphate + 2 H(+) [RHEA:11680]
  Function: Catalyzes the synthesis of GMP from XMP.
  Evidence for the pathway: by sequence model

Pathway: GMP biosynthesis (purine metabolism) in Methanoregula boonei (strain DSM 21154 / JCM 14090 / 6A8).
